PPP1R2 (Homo sapiens): relations recorded in Comparative Toxicogenomics Database
Gene-to-gene relations here were derived automatically, often by joining two papers through a shared chemical. They need not mean that one gene acts on the other.

PPP1R2 has its expression controlled by INS [PMID 28628672]; NOG [PMID 27188386].
PPP1R2 is affected by 17beta-estradiol [PMID 19619570]; 2,3,7,8-tetrachlorodibenzodioxine [PMID 19619570, 34747641]; 3-isobutyl-1-methyl-7H-xanthine [PMID 28628672]; 5-fluorouracil [PMID 16557594, 17039268]; CGP 52608 [PMID 28238834]; N(alpha)-methyl-L-tryptophan [PMID 31054353]; Resveratrol [PMID 18089832]; acetylsalicylic acid [PMID 11906190]; aflatoxin B1 [PMID 27153756]; benzo[a]pyrene [PMID 27901495]; bisphenol F [PMID 28628672]; butanal [PMID 26079696]; caffeine [PMID 35688186]; cobalt dichloride [PMID 19376846]; copper(II) sulfate [PMID 19549813]; coumarin [PMID 35688186]; coumestrol [PMID 19167446]; cyclosporin A [PMID 19770486, 20106945, 25562108]; dexamethasone [PMID 28628672]; dicrotophos [PMID 28302478]; dorsomorphin [PMID 27188386]; doxorubicin [PMID 19915844, 29803840]; hexadecanoic acid [PMID 28073184]; indometacin [PMID 28628672]; isoflavones [PMID 17374662].
PPP1R2 is affected by ivermectin [PMID 32959892]; mesotrione [PMID 34516295]; nickel atom [PMID 24768652, 25583101]; polychlorobiphenyl [PMID 21334430]; sodium arsenite [PMID 29319823]; tamoxifen [PMID 14699072]; valproic acid [PMID 23179753, 24935251, 26272509, 27188386, 28001369, 29154799].
PPP1R2 is in a complex with RORA.